Pathway: fatty acid biosynthesis
Organism: Bacillus cereus (strain B4264)

Class: Lipid metabolism

Member: Acyl carrier protein, gene acpP (BCB4264_A3949), UniProt B7HDX3
  Location: Cytoplasm
  Function: Carrier of the growing fatty acid chain in fatty acid biosynthesis.
  Evidence for the pathway: by sequence model
